Organism: Maridesulfovibrio salexigens (strain ATCC 14822 / DSM 2638 / NCIMB 8403 / VKM B-1763) (Desulfovibrio salexigens)

Member: Glycerol-3-phosphate acyltransferase, gene plsY (Desal_1455), UniProt C6BRS7, EC 2.3.1.275
  an acyl phosphate + sn-glycerol 3-phosphate = a 1-acyl-sn-glycero-3-phosphate + phosphate [RHEA:34075]
  Location: Cell inner membrane; Multi-pass membrane protein
  Evidence for the pathway: by sequence model

Pathway: phospholipid metabolism (lipid metabolism) in Maridesulfovibrio salexigens (strain ATCC 14822 / DSM 2638 / NCIMB 8403 / VKM B-1763) (Desulfovibrio salexigens).
